RHEA:12965: galacturonokinase

Enzyme classification: EC 2.7.1.44, galacturonokinase
Equation: D-galacturonate + ATP = 1-phospho-alpha-D-galacturonate + ADP + H(+)
Participants:
- D-galacturonate [D-galactopyranuronate]: CHEBI:75525; formula C6H9O7, charge -1; SMILES O=C([O-])[C@H]1OC(O)[C@H](O)[C@@H](O)[C@H]1O
- ATP [ATP(4−)]: CHEBI:30616; formula C10H12N5O13P3, charge -4; SMILES Nc1ncnc2c1ncn2[C@@H]1O[C@H](COP(=O)([O-])OP(=O)([O-])OP(=O)([O-])[O-])[C@@H](O)[C@H]1O
- 1-phospho-alpha-D-galacturonate [1-phosphonato-α-D-galacturonate(3−)]: CHEBI:58186; formula C6H8O10P, charge -3; SMILES O=C([O-])[C@H]1O[C@H](OP(=O)([O-])[O-])[C@H](O)[C@@H](O)[C@H]1O
- ADP [ADP(3−)]: CHEBI:456216; formula C10H12N5O10P2, charge -3; SMILES Nc1ncnc2c1ncn2[C@@H]1O[C@H](COP(=O)([O-])OP(=O)([O-])[O-])[C@@H](O)[C@H]1O
- H(+) [hydron]: CHEBI:15378; formula H, charge 1; SMILES [H+]
Reaction SMILES (left to right): O=C([O-])[C@H]1OC(O)[C@H](O)[C@@H](O)[C@H]1O.NC1=NC=NC2=C1N=CN2[C@@H]1O[C@H](COP(=O)([O-])OP(=O)([O-])OP(=O)([O-])[O-])[C@@H](O)[C@H]1O>>O=C([O-])[C@H]1O[C@H](OP(=O)([O-])[O-])[C@H](O)[C@@H](O)[C@H]1O.NC1=NC=NC2=C1N=CN2[C@@H]1O[C@H](COP(=O)([O-])OP(=O)([O-])[O-])[C@@H](O)[C@H]1O.[H+]
Status: approved, chemically balanced.
Gene Ontology function: GO:0047912 galacturonokinase activity
Cross-references: MetaCyc GALACTURONOKINASE-RXN; KEGG R01980

Enzymes curated in Swiss-Prot (1 proteins, 1 organisms):
- Arabidopsis thaliana (Mouse-ear cress): GALAK, Galacturonokinase (Q8VYG2; experimental; PMID:19509290)

Literature: PMID:19509290
